# Cell junction
Organism: Homo sapiens
Source: UniProt keyword, keyword

Members (417):
- ABI2, ACTN1, ACTN4, ADA, ADAM10, ADAM15, ADGRB1, ADGRL3, AFAP1L1, AFDN, AHI1, AJAP1, AJM1, AJUBA, ALOX15B, AMBRA1, AMOT, AMOTL1, AMOTL2, ANO7, APBB1IP, APC, APOLD1, ARAP1, ARHGAP17, ARHGAP21, ARHGAP24, ARHGAP26, ARHGAP31, ARHGEF2, ARHGEF5, ARHGEF7, ARVCF, ASH1L, ATAT1, ATN1, AVIL, BAIAP2L2, BBLN, BCAR1, BCAR3, BIN2, CADM3, CAMSAP3, CASS4, CCDC85A, CCDC85B, CCDC85C, CCDC88C, CCN3
- CD2AP, CD53, CD99L2, CDC42BPB, CDH1, CDH2, CDH5, CDHR2, CEACAM1, CGN, CGNL1, CLCA2, CLDN1, CLDN10, CLDN11, CLDN12, CLDN14, CLDN15, CLDN16, CLDN17, CLDN18, CLDN19, CLDN2, CLDN20, CLDN22, CLDN23, CLDN24, CLDN25, CLDN3, CLDN34, CLDN4, CLDN5, CLDN6, CLDN7, CLDN8, CLDN9, CLDND1, CLIC4, CLMP, CNTNAP1, CNTNAP2, COL17A1, CPNE3, CRB2, CRB3, CTNNA1, CTNNA2, CTNNA3, CTNNB1, CTNND1
- CTNND2, CTTN, CXADR, CXCR4, CYTH1, CYTH2, CYTH3, DBN1, DBNL, DIXDC1, DLC1, DLG1, DLG5, DLL1, DNM2, DNMBP, DOCK5, DPP4, DSC1, DSC2, DSC3, DSG1, DSG2, DSG3, DSG4, DSP, DST, DSTYK, DUOX2, ECT2, EFNB2, EHD4, ENAH, EPB41L3, EPB41L4B, EPB41L5, EPCAM, EPHA2, EPHA4, EPPK1, ERBIN, ERC1, ESAM, EVPL, F11R, FAM107A, FAP, FAT2, FBF1, FBLIM1
- FBP2, FCHSD2, FER, FERMT1, FERMT2, FERMT3, FES, FLII, FLNA, FLRT1, FLRT2, FLRT3, FMN1, FOCAD, FRMD4A, FRMD4B, FRMD5, FRMPD2, FSCN1, FYB1, GAK, GIT1, GJA1, GJA10, GJA3, GJA4, GJA5, GJA8, GJA9, GJB1, GJB2, GJB3, GJB4, GJB5, GJB6, GJB7, GJC1, GJC2, GJC3, GJD2, GJD3, GJD4, GRB7, HAVCR2, HCK, HEG1, HMCN1, HNRNPK, IGSF5, ILDR1
- ILDR2, ILK, ITGA3, ITGA5, ITGAV, ITGB1, ITGB3, ITGB4, ITGB6, JAM2, JAM3, JAML, JCAD, JUP, KAZN, KCNA1, KCNA2, KCND2, KDF1, KDR, KIFC3, KLHL24, KRIT1, LCP1, LIMA1, LIMD1, LIMS1, LIMS2, LIN7A, LIN7B, LIN7C, LPP, LPXN, LSR, LUZP1, MAGI1, MAGI3, MAPK1, MAPK15, MAPK3, MARVELD2, MARVELD3, MICALL2, MIP, MISP, MPDZ, MPP3, MPP7, MTDH, MXRA8
- MYO1E, MYZAP, NECTIN1, NECTIN3, NECTIN4, NEDD9, NEXN, NFASC, NHS, NIBAN2, NOS1AP, NOX1, NOX4, NPHP1, NPHP4, OCLN, PACSIN2, PAK1, PALLD, PALS1, PANX3, PARD3, PARD3B, PARD6A, PARD6B, PARD6G, PARVA, PARVB, PARVG, PATJ, PCDH1, PCDH12, PDCD6IP, PDPK1, PDPN, PDZD11, PEAK1, PECAM1, PERP, PGM5, PHLDB2, PIP5K1C, PKN2, PKP1, PKP2, PKP3, PKP4, PLAUR, PLEC, PLEKHA7
- PLEKHG4B, PLEKHG5, PLXDC1, PNN, POF1B, POPDC1, PPL, PPP1R9B, PRAG1, PRIMA1, PRKCZ, PRUNE1, PRX, PTK2, PTK2B, PTK7, PTPN12, PTPRA, PTPRJ, PTPRK, PTPRU, PXN, RAB13, RAI14, RAP1A, RAP1B, RAPGEF2, RHOU, RIGI, RPGRIP1L, RTN4, RUFY3, SAPCD2, SCIN, SCN5A, SCN8A, SCRIB, SDCBP, SDCCAG8, SH3BP1, SH3GL1, SH3KBP1, SH3PXD2A, SH3PXD2B, SHC1, SHROOM2, SHROOM3, SIGMAR1, SLC3A2, SLC6A4
- SLC8A3, SLC9A5, SNTA1, SNTB1, SNTB2, SORBS1, SORBS2, SORBS3, SPATA13, SPECC1L, SRC, SSH2, SSX2IP, STARD8, SVIL, SYMPK, SYNE2, SYNM, SYNPO, SYNPO2, TBC1D2, TBCD, TCHP, TEK, TES, TGFB1I1, TGFBR1, THSD1, TIAM1, TJAP1, TJP1, TJP2, TJP3, TLN1, TLN2, TMEM114, TMEM204, TMEM47, TNK2, TNS1, TNS2, TNS3, TNS4, TRAF4, TRIM15, TRIP6, TRPV4, TSPAN33, UBN1, USP53
- VAPA, VASP, VCL, VEZT, WASF1, WDR1, WNK4, WTIP, WWP1, WWTR1, XIRP1, XIRP2, YAP1, YES1, ZFYVE21, ZNF185, ZYX